Equation: a CMP-N-acyl-beta-neuraminate + H2O = an N-acylneuraminate + CMP + H(+)
Left side:
- a CMP-N-acyl-beta-neuraminate [CMP-N-acyl-β-neuraminate(2−)]: CHEBI:68671; formula C19H26N4O16PR, charge -2; SMILES *C(=O)N[C@H]1[C@H]([C@@H](O)[C@@H](O)CO)O[C@](OP(=O)([O-])OC[C@H]2O[C@@H](n3ccc(N)nc3=O)[C@H](O)[C@@H]2O)(C(=O)[O-])C[C@@H]1O
- H2O [water]: CHEBI:15377; formula H2O, charge 0; SMILES O
Right side:
- an N-acylneuraminate [N-acylneuraminate]: CHEBI:60073; formula C10H15NO9R, charge -1; SMILES *C(=O)N[C@H]1[C@H]([C@H](O)[C@H](O)CO)OC(O)(C(=O)[O-])C[C@@H]1O
- CMP [cytidine 5'-monophosphate(2−)]: CHEBI:60377; formula C9H12N3O8P, charge -2; SMILES Nc1ccn([C@@H]2O[C@H](COP(=O)([O-])[O-])[C@@H](O)[C@H]2O)c(=O)n1
- H(+) [hydron]: CHEBI:15378; formula H, charge 1; SMILES [H+]
Reaction SMILES (left to right): *C(=O)N[C@@H]1[C@@H](O)C[C@@](OP(=O)([O-])OC[C@H]2O[C@@H](N3C=CC(N)=NC3=O)[C@H](O)[C@@H]2O)(C(=O)[O-])O[C@@]1([H])[C@@H](O)[C@@H](O)CO.[H]O[H]>>*C(=O)N[C@@H]1[C@@H](O)CC(O)(C(=O)[O-])O[C@@]1([H])[C@H](O)[C@H](O)CO.NC1=NC(=O)N([C@@H]2O[C@H](COP(=O)([O-])[O-])[C@@H](O)[C@H]2O)C=C1.[H+]
Status: approved, chemically balanced.

Literature: PMID:4372219

Enzyme classification: EC 3.1.4.40, CMP-N-acylneuraminate phosphodiesterase
Gene Ontology function: GO:0047392 CMP-N-acylneuraminate phosphodiesterase activity
Cross-references: MetaCyc 3.1.4.40-RXN; KEGG R02598
Rhea entry RHEA:20185.
